Possible Homo sapiens genes, matched automatically to the figure's text: AANAT, ASMT, PDC, PDK1, AIR, BMAL1, AHR, MT-CO2, SOD2
Possible Mus musculus genes, matched automatically to the figure's text: Aanat, Asmt, Pdc, Pdk1, Bmal1, Ahr, Hif1a, Acc, mt-Co2, Sod2

Caption: Shows how AhR ligands, such as air pollutants, FICZ, TCDD and kynurenine, including tumour derived, activate the AhR to modulate mitochondrial metabolism, partly via the regulation of the melatonergic pathway. The melatonergic pathway is shown in the mitochondrion, but is also present in the cytoplasm. AhR activation drives a number of processes and factors underpinning exhaustion and tumour survival, including the COX2/PGE2/EP4, adenosine A2Ar, TGF-β, ACC and NAS. In NK cells and CD8+ T cells, factors inhibiting acetyl-CoA, such as HIF-1α/Ku80 and PDK1 inducers, will inhibit the TCA cycle, OXPHOS and the co-ordination of OXPHOS with glycolysis, in association with a decreased acetylation of COX2. OXPHOS and glycolysis are co-ordinated by a decreased acetylation of Raptor within the mTORC1 complex. The changes in mitochondrial function driven by decreased melatonin, acetyl-CoA, Sirtuins, SOD2, OXPHOS and AMPK will modulate gene expression, partly via levels of ROS production and the associated changes in miRNAs expressed. Altered miRNA patterning will drive variations in the classical immune checkpoint inhibitors, such as the PD-1 suppression by miR-138. Variations in such acetyl-CoA, melatonergic pathway regulation of OXPHOS and glycolysis will occur in the array of immune cells within the tumour microenvironment, with the dynamic intracellular and intercellular interactions of these cells driven by variations in metabolic regulation. Other factors may also ‘backward’ convert melatonin to NAS, including activation of the P2Y1 and mGluR5 receptors, as well as O-demethylation, which are not shown for clarity. The processes highlighted in the figure indicate an important AhR role in the regulation of mitochondrial function. However, the temporal and functional specifics of this await determination in the different cells of the tumour microenvironment, including the interactions of AhR, O-GlcNAcylation, acetyl-CoA and melatonergic pathway. The interactions of AhR effects on mitochondrial function with wider AhR effects on transcription in the different cells of the tumour microenvironment will also be important to determine. Arrows indicate increases/induces; T-arrows indicate suppresses. Abbreviations: AANAT: aralkylamine N-acetyltransferase; ACC: acetyl-CoA carboxylase; acetyl-CoA: acetyl-coenzyme A; AhR: aryl hydrocarbon receptor; AMPK: AMP-activated protein kinase; ASMT: acetylserotonin methyltransferase; CD8+: cluster of differentiation 8; COX2: cyclooxygenase 2; CYP: cytochrome P450; EP4: Prostaglandin E2 receptor 4; FICZ: 6-formylindolo[3,2-b]carbazole; HIF: hypoxia-inducible factor; mTORC1: mammalian target of rapamycin complex 1; NK: natural killer; OXPHOS: oxidative phosphorylation; NAS: N-acetylserotonin; PD-1: programmed cell death-1: PD-L1: programmed cell death ligand 1; PDC: pyruvate dehydrogenase complex; PDK: pyruvate dehydrogenase kinase; SOD: superoxide dismutase; TCA: tricarboxylic acid; TCDD: 2,3,7,8-tetrachlorodibenzo-p-dioxin; TGF: transforming growth factor.
Paper: Tumour Microenvironment: Roles of the Aryl Hydrocarbon Receptor, O-GlcNAcylation, Acetyl-CoA and Melatonergic Pathway in Regulating Dynamic Metabolic Interactions across Cell Types—Tumour Microenvironment and Metabolism. George Anderson. Int J Mol Sci. 2021 Jan;22(1):141. PMC7795031, F1
Pathway figure: Shows how AhR ligands, such as air pollutants, FICZ, TCDD and kynurenine, including tumour derived, activate the AhR to modulate mitochondrial metabolism, partly via the regulation of the melatonergic pathway
